Regulon: LiuR regulon
Organism: Shewanella baltica OS155
Source: RegPrecise 3
Regulator type: Transcription factor
Regulation mode: repressor
Size: 28 genes in 8 operons
Method: comparative genomics reconstruction; positions are relative to the first gene's start codon
Biological process: Branched-chain amino acid degradation
Regulator family: MerR
Regulator locus tag: Sbal_2827
Regulog: LiuR - Shewanellaceae

Regulated operons:
- gltB-gltD. Site: GTTGACGTTAACGTAAAG at -189 (score 6.2). Genes: gltB (Sbal_1178): glutamate synthase, large subunit; gltD (Sbal_1177): glutamate synthase, small subunit.
- bkdA1-bkdA2-bkdB. Site: GTTTACGTTAACGTAATG at -90 (score 6.2). Genes: bkdA1 (Sbal_2222): 3-methyl-2-oxobutanoate dehydrogenase complex, E1 component, alpha subunit; bkdA2 (Sbal_2221): 3-methyl-2-oxobutanoate dehydrogenase complex, E1 component, beta subuni; bkdB (Sbal_2220): 3-methyl-2-oxobutanoate dehydrogenase complex, E2 component.
- ldh. Site: GCTTACGTTTACGTAAAG at -151 (score 6). Genes: ldh (Sbal_2483): leucine dehydrogenase.
- aceB-Sbal_1317. Site: GTTTACGTAAACGTCAAA at -532 (score 5.7). Genes: aceB (Sbal_1316): malate synthase A; Sbal_1317: isocitrate lyase.
- thrA-thrB-thrC. Site: GATTACGTTAACGTCAAC at -373 (score 5.8). Genes: thrA (Sbal_1227): aspartate kinase; thrB (Sbal_1228): homoserine kinase; thrC (Sbal_1229): threonine synthase.
- liuR-liuA-liuB-liuC-liuD-liuE-liuF-liuG. Site: CTTTACCTTTACGTAAAC at -59 (score 6). Genes: liuR (Sbal_2827): branched chain amino acid metabolism regulator, MerR family; liuA (Sbal_2828): isovaleryl-CoA dehydrogenase; liuB (Sbal_2829): 3-methylcrotonyl CoA carboxylase, beta subunit; liuC (Sbal_2830): methylglutaconyl-CoA hydratase; liuD (Sbal_2831): methylcrotonyl-CoA carboxylase, biotin-containing subunit; liuE (Sbal_2832): hydroxymethylglutaryl-CoA lyase; liuF (Sbal_2833): acetyl-CoA:acetoacetate-CoA transferase, beta subunit; liuG (Sbal_2834): acetyl-CoA:acetoacetate-CoA transferase, alpha subunit.
- ivdA-ivdB-ivdC-ivdD-ivdE-ivdF-ivdG. Site: CTTTACGTTCGCGTAAAC at -100 (score 5.9). Genes: ivdA (Sbal_1495): 3-ketoacyl-CoA thiolase; ivdB (Sbal_1496): methylmalonate-semialdehyde dehydrogenase; ivdC (Sbal_1497): branched-chain acyl-CoA dehydrogenase; ivdD (Sbal_1498): enoyl-CoA hydratase; ivdE (Sbal_1499): 3-hydroxyisobutyryl-CoA hydrolase; ivdF (Sbal_1500): 3-hydroxyisobutyrate dehydrogenase; ivdG (Sbal_1501): 3-hydroxyacyl-CoA dehydrogenase.
- etfB-etfA. Site: GTTGACGTTAACGTTAAC at -98 (score 5.7). Genes: etfB (Sbal_2847): electron transfer flavoprotein, beta subunit; etfA (Sbal_2846): electron transfer flavoprotein, alpha subunit.
